hypothetical protein (PA2799)

Organism: Pseudomonas aeruginosa PAO1
Location: Cytoplasmic
Specific function: cyclic-di-GMP binding

Gene Ontology:
Function: cyclic-di-GMP binding